Reaction: 3-hydroxy-acetaminophen (MNXM1091879) + NADP(+) (MNXM5) + H2O (WATER) = 4-acetamidophenol (MNXM1944) + O2 (MNXM735438) + NADPH (MNXM738702)
Not balanced or not checked.
Compounds:
- 3-hydroxy-acetaminophen (MNXM1091879; biggM:3ohacmp)
- NADP(+) (MNXM5; chebi:58349), C21H25N7O17P3, charge -3, SMILES NC(=O)C1=CC=C[N+]([C@@H]2O[C@H](COP(=O)([O-])OP(=O)([O-])OC[C@H]3O[C@@H](N4C=NC5=C4N=CN=C5N)[C@H](OP(=O)([O-])[O-])[C@@H]3O)[C@@H](O)[C@H]2O)=C1
- H2O (WATER; mnx:WATER), H2O, charge 0, SMILES [H]O[H]
- 4-acetamidophenol (MNXM1944; chebi:46195), C8H9NO2, charge 0, SMILES CC(=O)NC1=CC=C(O)C=C1
- O2 (MNXM735438; chebi:15379), O2, charge 0, SMILES O=O
- NADPH (MNXM738702; chebi:57783), C21H26N7O17P3, charge -4, SMILES NC(=O)C1=CN([C@@H]2O[C@H](COP(=O)([O-])OP(=O)([O-])OC[C@H]3O[C@@H](N4C=NC5=C4N=CN=C5N)[C@H](OP(=O)([O-])[O-])[C@@H]3O)[C@@H](O)[C@H]2O)C=CC1

The same reaction in each source database:
- BiGG: H2O H2O + Nicotinamide adenine dinucleotide phosphate + 3-hydroxy-acetaminophen = H+ + Nicotinamide adenine dinucleotide phosphate - reduced + O2 O2 + Acetaminophen/paracetamol

Names: Oxidation of acetaminophen to 3-OH-acetaminophen in hepatocytes

Source identifiers: BiGG 3OHACMPhr
MetaNetX MNXR153988
